Curated chemical-gene interactions, Comparative Toxicogenomics Database
Organism: Cricetulus griseus

Effects on cell and tissue processes:
- the compound results in increased DNA transport, in CHO Cells (PMID 21171618)

Compound: 1,2-oleoylphosphatidylcholine (MeSH C017251)
